Col6a3 (MGI:MGI:88461)
GO-CAM causal activity model. Organism: Mus musculus.

Other statements:
- Col6a3 (located in extracellular matrix (part of embryo)) [direct assay: PMID 8806434]
- Col6a3 (located in extracellular matrix (part of upper arm muscle; part of cell of skeletal muscle)) [direct assay: PMID 16810681]
- Col6a3 (located in extracellular matrix) [sequence orthology: PMID 18400749]
- Col6a3 (located in extracellular region) [direct assay: PMID 10444069]
- Col6a3 (located in sarcolemma (part of cell of skeletal muscle; part of upper arm muscle)) [direct assay: PMID 16810681]
- Col6a3 (part of collagen trimer) [direct assay: PMID 24563484]